Reaction: ethanol:N,N-dimethyl-4-nitrosoaniline oxidoreductase
KEGG reaction R09552

## Equation
Ethanol + N,N-Dimethyl-4-nitrosoaniline <=> Acetaldehyde + 4-(Hydroxylamino)-N,N-dimethylaniline

## Compounds
  Acetaldehyde (C00084, C2H4O)
  Ethanol (C00469, C2H6O)
  N,N-Dimethyl-4-nitrosoaniline (C19680, C8H10N2O)
  4-(Hydroxylamino)-N,N-dimethylaniline (C19681, C8H12N2O)

## Substrate-product pairs
  Acetaldehyde / Ethanol (RC00088)

## Enzymes
  alcohol dehydrogenase (nicotinoprotein) (EC 1.1.99.36)

## Cross-references
  RHEA: 27541
